One subsystem of OptFlux repository model iBif452, a genome-scale metabolic model of an organism that the file does not name: 1 reaction.

Boundary reactions, extraorganism, both ways: Sodium_Na.

Subsystem: Na/Exchange